One subsystem of iCHOv1, a genome-scale metabolic model of Cricetulus griseus: 1433 reactions and 225 genes (part 4 of 9).

405. Y+LAT2 Utilized transport
   L-Alanine [extracellular space] + Sodium [extracellular space] + L-Tryptophan [cytosol] → L-Alanine [cytosol] + Sodium [cytosol] + L-Tryptophan [extracellular space]
   Genes: Slc7a6 and Slc3a2
   MetaNetX MNXR105631

406. Amino Acid-Polyamine-Organocation (APC) TCDB:2.A.3.8.15
   L-Alanine [cytosol] + L-Lysine [extracellular space] → L-Alanine [extracellular space] + L-Lysine [cytosol]
   Genes: Slc7a6 and Slc3a2
   MetaNetX MNXR105904

407. Y+LAT2 Utilized transport
   L-Alanine [extracellular space] + Sodium [extracellular space] + L-Phenylalanine [cytosol] → L-Alanine [cytosol] + Sodium [cytosol] + L-Phenylalanine [extracellular space]
   Genes: Slc7a6 and Slc3a2
   MetaNetX MNXR105632

408. Amino Acid-Polyamine-Organocation (APC) TCDB:2.A.3.8.15
   L-Alanine [cytosol] + L-Arginine [extracellular space] → L-Alanine [extracellular space] + L-Arginine [cytosol]
   Genes: Slc7a6 and Slc3a2
   MetaNetX MNXR105920

409. Y+LAT2 Utilized transport
   L-Alanine [extracellular space] + Sodium [extracellular space] + L-Tyrosine [cytosol] → L-Alanine [cytosol] + Sodium [cytosol] + L-Tyrosine [extracellular space]
   Genes: Slc7a6 and Slc3a2
   MetaNetX MNXR105633

410. Amino Acid-Polyamine-Organocation (APC) TCDB:2.A.3.8.15
   L-Alanine [cytosol] + L-Histidine [extracellular space] → L-Alanine [extracellular space] + L-Histidine [cytosol]
   Genes: Slc7a6 and Slc3a2
   MetaNetX MNXR105950

411. Y+LAT2 Utilized transport
   L-Alanine [extracellular space] + L-Leucine [cytosol] + Sodium [extracellular space] → L-Alanine [cytosol] + L-Leucine [extracellular space] + Sodium [cytosol]
   Genes: Slc7a6 and Slc3a2
   MetaNetX MNXR105634

412. Amino Acid-Polyamine-Organocation (APC) TCDB:2.A.3.8.15
   L-Alanine [cytosol] + L-Citrulline [extracellular space] → L-Alanine [extracellular space] + L-Citrulline [cytosol]
   Genes: Slc7a6 and Slc3a2
   MetaNetX MNXR105966

413. Y+LAT2 Utilized transport
   L-Alanine [extracellular space] + Sodium [extracellular space] + L-Proline [cytosol] → L-Alanine [cytosol] + Sodium [cytosol] + L-Proline [extracellular space]
   Genes: Slc7a6 and Slc3a2
   MetaNetX MNXR105635

414. Amino Acid-Polyamine-Organocation (APC) TCDB:2.A.3.8.1
   L-Asparagine [cytosol] + L-Proline [extracellular space] ⇌ L-Asparagine [extracellular space] + L-Proline [cytosol]
   Genes: Slc7a5 and Slc3a2
   MetaNetX MNXR105592

415. L-cysteine/L-asparagine Na-dependent exchange (Asn-L in)
   L-Asparagine [extracellular space] + L-Cysteine [cytosol] + Sodium [extracellular space] → L-Asparagine [cytosol] + L-Cysteine [extracellular space] + Sodium [cytosol]
   Genes: Slc1a5
   MetaNetX MNXR96054

416. Transport of L-Asparagine into the cell and efflux of L-Phenylalanine out of the cell by LAT2 on the basolateral surfaces of kidney and intestine and Amino Acid-Polyamine-Organocation (APC) TCDB:2.A.3.8.1
   L-Asparagine [extracellular space] + L-Phenylalanine [cytosol] ⇌ L-Asparagine [cytosol] + L-Phenylalanine [extracellular space]
   Genes: Slc7a8 and Slc3a2
   MetaNetX MNXR96058

417. Asparagine transport (Na, H coupled)
   L-Asparagine [extracellular space] + H+ [cytosol] + 2 Sodium [extracellular space] ⇌ L-Asparagine [cytosol] + H+ [extracellular space] + 2 Sodium [cytosol]
   Genes: Slc38a5 or Slc38a3
   MetaNetX MNXR96068

418. L-cysteine/L-asparagine Na-dependent exchange (Cys-L in)
   L-Asparagine [cytosol] + L-Cysteine [extracellular space] + Sodium [extracellular space] → L-Asparagine [extracellular space] + L-Cysteine [cytosol] + Sodium [cytosol]
   Genes: Slc1a5
   MetaNetX MNXR96989

419. L-glutamine/L-asparagine Na-dependent exchange (Asn-L in)
   L-Asparagine [extracellular space] + L-Glutamine [cytosol] + Sodium [extracellular space] → L-Asparagine [cytosol] + L-Glutamine [extracellular space] + Sodium [cytosol]
   Genes: Slc1a5
   MetaNetX MNXR96055

420. L-glutamine/L-asparagine Na-dependent exchange (Gln-L in)
   L-Asparagine [cytosol] + L-Glutamine [extracellular space] + Sodium [extracellular space] → L-Asparagine [extracellular space] + L-Glutamine [cytosol] + Sodium [cytosol]
   Genes: Slc1a5
   MetaNetX MNXR100247

421. L-serine/L-asparagine Na-dependent exchange (Asn-L in)
   L-Asparagine [extracellular space] + Sodium [extracellular space] + L-Serine [cytosol] → L-Asparagine [cytosol] + Sodium [cytosol] + L-Serine [extracellular space]
   Genes: Slc1a5
   MetaNetX MNXR96061

422. L-serine/L-asparagine Na-dependent exchange (Ser-L in)
   L-Asparagine [cytosol] + Sodium [extracellular space] + L-Serine [extracellular space] → L-Asparagine [extracellular space] + Sodium [cytosol] + L-Serine [cytosol]
   Genes: Slc1a5
   MetaNetX MNXR104331

423. L-threonine/L-asparagine Na-dependent exchange (Asn-L in)
   L-Asparagine [extracellular space] + Sodium [extracellular space] + L-Threonine [cytosol] → L-Asparagine [cytosol] + Sodium [cytosol] + L-Threonine [extracellular space]
   Genes: Slc1a5 or Slc1a4
   MetaNetX MNXR96062

424. L-threonine/L-asparagine Na-dependent exchange (Thr-L in)
   L-Asparagine [cytosol] + Sodium [extracellular space] + L-Threonine [extracellular space] → L-Asparagine [extracellular space] + Sodium [cytosol] + L-Threonine [cytosol]
   Genes: Slc1a5
   MetaNetX MNXR104836

425. L-asparagine transport in via sodium symport
   L-Asparagine [extracellular space] + Sodium [extracellular space] → L-Asparagine [cytosol] + Sodium [cytosol]
   Genes: Slc38a1 or Slc38a2 or Slc38a4 or Slc6a14 or Slc6a15 or Slc6a17 or Slc6a18 or Slc6a19
   MetaNetX MNXR96057

426. Amino Acid-Polyamine-Organocation (APC) TCDB:2.A.3.8.1
   L-Asparagine [cytosol] + L-Glutamine [extracellular space] ⇌ L-Asparagine [extracellular space] + L-Glutamine [cytosol]
   MetaNetX MNXR105535

427. Amino Acid-Polyamine-Organocation (APC) TCDB:2.A.3.8.1
   L-Asparagine [cytosol] + L-Serine [extracellular space] ⇌ L-Asparagine [extracellular space] + L-Serine [cytosol]
   MetaNetX MNXR105546

428. Amino Acid-Polyamine-Organocation (APC) TCDB:2.A.3.8.1
   L-Asparagine [cytosol] + Glycine [extracellular space] ⇌ L-Asparagine [extracellular space] + Glycine [cytosol]
   MetaNetX MNXR105512

429. Amino Acid-Polyamine-Organocation (APC) TCDB:2.A.3.8.1
   L-Asparagine [cytosol] + L-Methionine [extracellular space] ⇌ L-Asparagine [extracellular space] + L-Methionine [cytosol]
   MetaNetX MNXR105556

430. Amino Acid-Polyamine-Organocation (APC) TCDB:2.A.3.8.1
   L-Asparagine [cytosol] + L-Tryptophan [extracellular space] ⇌ L-Asparagine [extracellular space] + L-Tryptophan [cytosol]
   MetaNetX MNXR105566

431. Amino Acid-Polyamine-Organocation (APC) TCDB:2.A.3.8.1
   L-Asparagine [cytosol] + L-Tyrosine [extracellular space] ⇌ L-Asparagine [extracellular space] + L-Tyrosine [cytosol]
   MetaNetX MNXR105576

432. Amino Acid-Polyamine-Organocation (APC) TCDB:2.A.3.8.1
   L-Asparagine [extracellular space] + L-Valine [cytosol] ⇌ L-Asparagine [cytosol] + L-Valine [extracellular space]
   Genes: Slc7a5 and Slc3a2
   MetaNetX MNXR105597

433. Amino Acid-Polyamine-Organocation (APC) TCDB:2.A.3.8.1
   L-Asparagine [extracellular space] + L-Threonine [cytosol] ⇌ L-Asparagine [cytosol] + L-Threonine [extracellular space]
   Genes: Slc7a5 and Slc3a2
   MetaNetX MNXR105598

434. Amino Acid-Polyamine-Organocation (APC) TCDB:2.A.3.8.1
   L-Asparagine [cytosol] + L-Cysteine [extracellular space] ⇌ L-Asparagine [extracellular space] + L-Cysteine [cytosol]
   Genes: Slc7a5 and Slc3a2
   MetaNetX MNXR105583

435. Amino Acid-Polyamine-Organocation (APC) TCDB:2.A.3.8.1
   L-Asparagine [cytosol] + L-Leucine [extracellular space] ⇌ L-Asparagine [extracellular space] + L-Leucine [cytosol]
   Genes: Slc7a5 and Slc3a2
   MetaNetX MNXR105589

436. Amino Acid-Polyamine-Organocation (APC) TCDB:2.A.3.8.1
   L-Asparagine [extracellular space] + L-Homoserine [cytosol] ⇌ L-Asparagine [cytosol] + L-Homoserine [extracellular space]
   Genes: Slc7a5 and Slc3a2
   MetaNetX MNXR105599

437. Y+LAT2 Utilized transport
   L-Asparagine [cytosol] + L-Methionine [extracellular space] + Sodium [extracellular space] → L-Asparagine [extracellular space] + L-Methionine [cytosol] + Sodium [cytosol]
   Genes: Slc7a6 and Slc3a2
   MetaNetX MNXR105669

438. Amino Acid-Polyamine-Organocation (APC) TCDB:2.A.3.8.1
   L-Asparagine [extracellular space] + L-Isoleucine [cytosol] ⇌ L-Asparagine [cytosol] + L-Isoleucine [extracellular space]
   Genes: Slc7a5 and Slc3a2
   MetaNetX MNXR105600

439. Y+LAT2 Utilized transport
   L-Asparagine [cytosol] + Sodium [extracellular space] + L-Tryptophan [extracellular space] → L-Asparagine [extracellular space] + Sodium [cytosol] + L-Tryptophan [cytosol]
   Genes: Slc7a6 and Slc3a2
   MetaNetX MNXR105684

440. Y+LAT2 Utilized transport
   L-Asparagine [extracellular space] + Glycine [cytosol] + Sodium [extracellular space] → L-Asparagine [cytosol] + Glycine [extracellular space] + Sodium [cytosol]
   Genes: Slc7a6 and Slc3a2
   MetaNetX MNXR105759

441. Y+LAT2 Utilized transport
   L-Asparagine [cytosol] + Sodium [extracellular space] + L-Tyrosine [extracellular space] → L-Asparagine [extracellular space] + Sodium [cytosol] + L-Tyrosine [cytosol]
   Genes: Slc7a6 and Slc3a2
   MetaNetX MNXR105714

442. Y+LAT2 Utilized transport
   L-Asparagine [extracellular space] + L-Methionine [cytosol] + Sodium [extracellular space] → L-Asparagine [cytosol] + L-Methionine [extracellular space] + Sodium [cytosol]
   Genes: Slc7a6 and Slc3a2
   MetaNetX MNXR105760

443. Y+LAT2 Utilized transport
   L-Asparagine [cytosol] + Sodium [extracellular space] + L-Phenylalanine [extracellular space] → L-Asparagine [extracellular space] + Sodium [cytosol] + L-Phenylalanine [cytosol]
   Genes: Slc7a6 and Slc3a2
   MetaNetX MNXR105699

444. Y+LAT2 Utilized transport
   L-Asparagine [extracellular space] + Sodium [extracellular space] + L-Tryptophan [cytosol] → L-Asparagine [cytosol] + Sodium [cytosol] + L-Tryptophan [extracellular space]
   Genes: Slc7a6 and Slc3a2
   MetaNetX MNXR105761

445. Y+LAT2 Utilized transport
   L-Asparagine [cytosol] + L-Leucine [extracellular space] + Sodium [extracellular space] → L-Asparagine [extracellular space] + L-Leucine [cytosol] + Sodium [cytosol]
   Genes: Slc7a6 and Slc3a2
   MetaNetX MNXR105739

446. Y+LAT2 Utilized transport
   L-Asparagine [extracellular space] + Sodium [extracellular space] + L-Phenylalanine [cytosol] → L-Asparagine [cytosol] + Sodium [cytosol] + L-Phenylalanine [extracellular space]
   Genes: Slc7a6 and Slc3a2
   MetaNetX MNXR105762

447. Y+LAT2 Utilized transport
   L-Asparagine [cytosol] + Sodium [extracellular space] + L-Valine [extracellular space] → L-Asparagine [extracellular space] + Sodium [cytosol] + L-Valine [cytosol]
   Genes: Slc7a6 and Slc3a2
   MetaNetX MNXR105780

448. Y+LAT2 Utilized transport
   L-Asparagine [extracellular space] + Sodium [extracellular space] + L-Tyrosine [cytosol] → L-Asparagine [cytosol] + Sodium [cytosol] + L-Tyrosine [extracellular space]
   Genes: Slc7a6 and Slc3a2
   MetaNetX MNXR105763

449. Y+LAT2 Utilized transport
   L-Asparagine [cytosol] + Sodium [extracellular space] + L-Proline [extracellular space] → L-Asparagine [extracellular space] + Sodium [cytosol] + L-Proline [cytosol]
   Genes: Slc7a6 and Slc3a2
   MetaNetX MNXR105754

450. Y+LAT2 Utilized transport
   L-Asparagine [extracellular space] + L-Leucine [cytosol] + Sodium [extracellular space] → L-Asparagine [cytosol] + L-Leucine [extracellular space] + Sodium [cytosol]
   Genes: Slc7a6 and Slc3a2
   MetaNetX MNXR105764

451. Y+LAT2 Utilized transport
   L-Asparagine [cytosol] + L-Isoleucine [extracellular space] + Sodium [extracellular space] → L-Asparagine [extracellular space] + L-Isoleucine [cytosol] + Sodium [cytosol]
   Genes: Slc7a6 and Slc3a2
   MetaNetX MNXR105820

452. Y+LAT2 Utilized transport
   L-Asparagine [extracellular space] + Sodium [extracellular space] + L-Proline [cytosol] → L-Asparagine [cytosol] + Sodium [cytosol] + L-Proline [extracellular space]
   Genes: Slc7a6 and Slc3a2
   MetaNetX MNXR105765

453. Y+LAT2 Utilized transport
   L-Asparagine [cytosol] + L-Homoserine [extracellular space] + Sodium [extracellular space] → L-Asparagine [extracellular space] + L-Homoserine [cytosol] + Sodium [cytosol]
   Genes: Slc7a6 and Slc3a2
   MetaNetX MNXR105805

454. Y+LAT2 Utilized transport
   L-Asparagine [extracellular space] + Sodium [extracellular space] + L-Valine [cytosol] → L-Asparagine [cytosol] + Sodium [cytosol] + L-Valine [extracellular space]
   Genes: Slc7a6 and Slc3a2
   MetaNetX MNXR105766

455. Amino Acid-Polyamine-Organocation (APC) TCDB:2.A.3.8.15
   L-Arginine [extracellular space] + L-Asparagine [cytosol] → L-Arginine [cytosol] + L-Asparagine [extracellular space]
   Genes: Slc7a6 and Slc3a2
   MetaNetX MNXR105930

456. ARGtiDF
   L-Arginine [extracellular space] ⇌ L-Arginine [cytosol]
   Genes: Slc7a1 or Slc7a2 or Slc7a3
   Rhea 32145, 32143; MetaNetX MNXR95951

457. Arginine/ornithine antiporter
   L-Arginine [extracellular space] + Ornithine [cytosol] ⇌ L-Arginine [cytosol] + Ornithine [extracellular space]
   Genes: Slc7a6 and Slc3a2
   Rhea 34994, 34993; MetaNetX MNXR95946

458. Y+LAT2 Utilized transport
   L-Arginine [extracellular space] + L-Histidine [cytosol] ⇌ L-Arginine [cytosol] + L-Histidine [extracellular space]
   Genes: Slc7a6 and Slc3a2
   MetaNetX MNXR105610

459. Y+LAT2 Utilized transport
   L-Arginine [cytosol] + Glycine [extracellular space] + Sodium [extracellular space] → L-Arginine [extracellular space] + Glycine [cytosol] + Sodium [cytosol]
   Genes: Slc7a6 and Slc3a2
   MetaNetX MNXR105825

460. Arginine/Lysine exchanger (Arg in)
   L-Arginine [extracellular space] + L-Lysine [cytosol] → L-Arginine [cytosol] + L-Lysine [extracellular space]
   Genes: Slc3a2 and Slc7a6
   MetaNetX MNXR95944

461. Y+LAT2 Utilized transport
   L-Arginine [extracellular space] + L-Citrulline [cytosol] ⇌ L-Arginine [cytosol] + L-Citrulline [extracellular space]
   Genes: Slc7a6 and Slc3a2
   MetaNetX MNXR105611

462. Y+LAT2 Utilized transport
   L-Arginine [cytosol] + L-Glutamine [extracellular space] + Sodium [extracellular space] → L-Arginine [extracellular space] + L-Glutamine [cytosol] + Sodium [cytosol]
   Genes: Slc7a6 and Slc3a2
   MetaNetX MNXR105835

463. L-arginine transport in via sodium symport
   L-Arginine [extracellular space] + Sodium [extracellular space] → L-Arginine [cytosol] + Sodium [cytosol]
   Genes: Slc6a14
   MetaNetX MNXR95955

464. Y+LAT2 Utilized transport
   L-Arginine [cytosol] + Sodium [extracellular space] + L-Serine [extracellular space] → L-Arginine [extracellular space] + Sodium [cytosol] + L-Serine [cytosol]
   Genes: Slc7a6 and Slc3a2
   MetaNetX MNXR105839

465. Amino Acid-Polyamine-Organocation (APC) TCDB:2.A.3.8.15
   L-Arginine [extracellular space] + L-Glutamine [cytosol] → L-Arginine [cytosol] + L-Glutamine [extracellular space]
   Genes: Slc7a6 and Slc3a2
   MetaNetX MNXR105921

466. Y+LAT2 Utilized transport
   L-Arginine [cytosol] + L-Leucine [extracellular space] + Sodium [extracellular space] → L-Arginine [extracellular space] + L-Leucine [cytosol] + Sodium [cytosol]
   Genes: Slc7a6 and Slc3a2
   MetaNetX MNXR105869

467. Amino Acid-Polyamine-Organocation (APC) TCDB:2.A.3.8.15
   L-Arginine [extracellular space] + L-Serine [cytosol] → L-Arginine [cytosol] + L-Serine [extracellular space]
   Genes: Slc7a6 and Slc3a2
   MetaNetX MNXR105922

468. Y+LAT2 Utilized transport
   L-Arginine [cytosol] + L-Methionine [extracellular space] + Sodium [extracellular space] → L-Arginine [extracellular space] + L-Methionine [cytosol] + Sodium [cytosol]
   Genes: Slc7a6 and Slc3a2
   MetaNetX MNXR105844

469. Amino Acid-Polyamine-Organocation (APC) TCDB:2.A.3.8.15
   L-Arginine [extracellular space] + L-Methionine [cytosol] → L-Arginine [cytosol] + L-Methionine [extracellular space]
   Genes: Slc7a6 and Slc3a2
   MetaNetX MNXR105923

470. Y+LAT2 Utilized transport
   L-Arginine [cytosol] + Sodium [extracellular space] + L-Proline [extracellular space] → L-Arginine [extracellular space] + Sodium [cytosol] + L-Proline [cytosol]
   Genes: Slc7a6 and Slc3a2
   MetaNetX MNXR105874

471. Amino Acid-Polyamine-Organocation (APC) TCDB:2.A.3.8.15
   L-Arginine [extracellular space] + L-Tryptophan [cytosol] → L-Arginine [cytosol] + L-Tryptophan [extracellular space]
   Genes: Slc7a6 and Slc3a2
   MetaNetX MNXR105924

472. Y+LAT2 Utilized transport
   L-Arginine [cytosol] + Sodium [extracellular space] + L-Tryptophan [extracellular space] → L-Arginine [extracellular space] + Sodium [cytosol] + L-Tryptophan [cytosol]
   Genes: Slc7a6 and Slc3a2
   MetaNetX MNXR105849

473. Amino Acid-Polyamine-Organocation (APC) TCDB:2.A.3.8.15
   L-Arginine [extracellular space] + L-Phenylalanine [cytosol] → L-Arginine [cytosol] + L-Phenylalanine [extracellular space]
   Genes: Slc7a6 and Slc3a2
   MetaNetX MNXR105925

474. Y+LAT2 Utilized transport
   L-Arginine [cytosol] + L-Asparagine [extracellular space] + Sodium [extracellular space] → L-Arginine [extracellular space] + L-Asparagine [cytosol] + Sodium [cytosol]
   Genes: Slc7a6 and Slc3a2
   MetaNetX MNXR105879

475. Amino Acid-Polyamine-Organocation (APC) TCDB:2.A.3.8.15
   L-Arginine [extracellular space] + L-Tyrosine [cytosol] → L-Arginine [cytosol] + L-Tyrosine [extracellular space]
   Genes: Slc7a6 and Slc3a2
   MetaNetX MNXR105926

476. Y+LAT2 Utilized transport
   L-Arginine [cytosol] + Sodium [extracellular space] + L-Phenylalanine [extracellular space] → L-Arginine [extracellular space] + Sodium [cytosol] + L-Phenylalanine [cytosol]
   Genes: Slc7a6 and Slc3a2
   MetaNetX MNXR105854

477. Amino Acid-Polyamine-Organocation (APC) TCDB:2.A.3.8.15
   L-Arginine [extracellular space] + L-Cysteine [cytosol] → L-Arginine [cytosol] + L-Cysteine [extracellular space]
   Genes: Slc7a6 and Slc3a2
   MetaNetX MNXR105927

478. Y+LAT2 Utilized transport
   L-Arginine [cytosol] + Sodium [extracellular space] + L-Tyrosine [extracellular space] → L-Arginine [extracellular space] + Sodium [cytosol] + L-Tyrosine [cytosol]
   Genes: Slc7a6 and Slc3a2
   MetaNetX MNXR105859

479. Amino Acid-Polyamine-Organocation (APC) TCDB:2.A.3.8.15
   L-Arginine [extracellular space] + L-Leucine [cytosol] → L-Arginine [cytosol] + L-Leucine [extracellular space]
   Genes: Slc7a6 and Slc3a2
   MetaNetX MNXR105928

480. Y+LAT2 Utilized transport
   L-Arginine [cytosol] + Sodium [extracellular space] + L-Valine [extracellular space] → L-Arginine [extracellular space] + Sodium [cytosol] + L-Valine [cytosol]
   Genes: Slc7a6 and Slc3a2
   MetaNetX MNXR105884

481. Amino Acid-Polyamine-Organocation (APC) TCDB:2.A.3.8.15
   L-Arginine [extracellular space] + L-Proline [cytosol] → L-Arginine [cytosol] + L-Proline [extracellular space]
   Genes: Slc7a6 and Slc3a2
   MetaNetX MNXR105929

482. Y+LAT2 Utilized transport
   L-Arginine [cytosol] + Sodium [extracellular space] + L-Threonine [extracellular space] → L-Arginine [extracellular space] + Sodium [cytosol] + L-Threonine [cytosol]
   Genes: Slc7a6 and Slc3a2
   MetaNetX MNXR105889

483. Amino Acid-Polyamine-Organocation (APC) TCDB:2.A.3.8.15
   L-Arginine [extracellular space] + L-Valine [cytosol] → L-Arginine [cytosol] + L-Valine [extracellular space]
   Genes: Slc7a6 and Slc3a2
   MetaNetX MNXR105931

484. Y+LAT2 Utilized transport
   L-Arginine [cytosol] + L-Cysteine [extracellular space] + Sodium [extracellular space] → L-Arginine [extracellular space] + L-Cysteine [cytosol] + Sodium [cytosol]
   Genes: Slc7a6 and Slc3a2
   MetaNetX MNXR105864

485. Amino Acid-Polyamine-Organocation (APC) TCDB:2.A.3.8.15
   L-Arginine [extracellular space] + L-Threonine [cytosol] → L-Arginine [cytosol] + L-Threonine [extracellular space]
   Genes: Slc7a6 and Slc3a2
   MetaNetX MNXR105932

486. Y+LAT2 Utilized transport
   L-Arginine [cytosol] + L-Homoserine [extracellular space] + Sodium [extracellular space] → L-Arginine [extracellular space] + L-Homoserine [cytosol] + Sodium [cytosol]
   Genes: Slc7a6 and Slc3a2
   MetaNetX MNXR105894

487. Amino Acid-Polyamine-Organocation (APC) TCDB:2.A.3.8.15
   L-Arginine [extracellular space] + L-Homoserine [cytosol] → L-Arginine [cytosol] + L-Homoserine [extracellular space]
   Genes: Slc7a6 and Slc3a2
   MetaNetX MNXR105933

488. Y+LAT2 Utilized transport
   L-Arginine [cytosol] + L-Isoleucine [extracellular space] + Sodium [extracellular space] → L-Arginine [extracellular space] + L-Isoleucine [cytosol] + Sodium [cytosol]
   Genes: Slc7a6 and Slc3a2
   MetaNetX MNXR105899

489. Amino Acid-Polyamine-Organocation (APC) TCDB:2.A.3.8.15
   L-Arginine [extracellular space] + L-Isoleucine [cytosol] → L-Arginine [cytosol] + L-Isoleucine [extracellular space]
   Genes: Slc7a6 and Slc3a2
   MetaNetX MNXR105934

490. Transport of L-Isoleucine by LAT1 in association with 4F2hc, across the apical surface of the memebranes and Amino Acid-Polyamine-Organocation (APC) TCDB:2.A.3.8.1
   L-Isoleucine [extracellular space] + L-Leucine [cytosol] ⇌ L-Isoleucine [cytosol] + L-Leucine [extracellular space]
   Genes: Slc7a5 and Slc3a2
   MetaNetX MNXR100817

491. Transport of L-Isoleucine into the cell and efflux of L-Phenylalanine out of the cell by LAT2 on the basolateral surfaces of kidney and intestine and Amino Acid-Polyamine-Organocation (APC) TCDB:2.A.3.8.1
   L-Isoleucine [extracellular space] + L-Phenylalanine [cytosol] ⇌ L-Isoleucine [cytosol] + L-Phenylalanine [extracellular space]
   Genes: Slc7a8 and Slc3a2
   MetaNetX MNXR100819

492. L-isoleucine transport via diffusion (extracellular to cytosol)
   L-Isoleucine [extracellular space] ⇌ L-Isoleucine [cytosol]
   Genes: Slc43a1 or Slc43a2
   MetaNetX MNXR100824

493. Amino Acid-Polyamine-Organocation (APC) TCDB:2.A.3.8.1
   L-Glutamine [extracellular space] + L-Isoleucine [cytosol] ⇌ L-Glutamine [cytosol] + L-Isoleucine [extracellular space]
   MetaNetX MNXR105538

494. L-cysteine/L-glutamine Na-dependent exchange (Cys-L in)
   L-Cysteine [extracellular space] + L-Glutamine [cytosol] + Sodium [extracellular space] → L-Cysteine [cytosol] + L-Glutamine [extracellular space] + Sodium [cytosol]
   Genes: Slc1a5
   MetaNetX MNXR96998

495. L-cysteine/L-glutamine reversible exchanger
   L-Cysteine [extracellular space] + L-Glutamine [cytosol] ⇌ L-Cysteine [cytosol] + L-Glutamine [extracellular space]
   Genes: Slc3a2 and Slc7a10
   MetaNetX MNXR97000

496. L-cysteine/glycine exchanger
   L-Cysteine [cytosol] + Glycine [extracellular space] ⇌ L-Cysteine [extracellular space] + Glycine [cytosol]
   Genes: (Slc3a2 and Slc7a8) or (Slc7a10 and Slc3a2)
   MetaNetX MNXR97001

497. Transport of L-Cysteine into the cell and efflux of L-Phenylalanine out of the cell by LAT2 on the basolateral surfaces of kidney and intestine and Amino Acid-Polyamine-Organocation (APC) TCDB:2.A.3.8.1
   L-Cysteine [extracellular space] + L-Phenylalanine [cytosol] ⇌ L-Cysteine [cytosol] + L-Phenylalanine [extracellular space]
   MetaNetX MNXR97006

498. L-cysteine transport via diffusion (extracellular to cytosol)
   L-Cysteine [extracellular space] ⇌ L-Cysteine [cytosol]
   Rhea 29655, 29656; MetaNetX MNXR97029

499. L-cysteine/L-glutamine Na-dependent exchange (Gln-L in)
   L-Cysteine [cytosol] + L-Glutamine [extracellular space] + Sodium [extracellular space] → L-Cysteine [extracellular space] + L-Glutamine [cytosol] + Sodium [cytosol]
   Genes: Slc1a5
   MetaNetX MNXR100249

500. L-serine/L-cysteine Na-dependent exchange (Cys-L in)
   L-Cysteine [extracellular space] + Sodium [extracellular space] + L-Serine [cytosol] → L-Cysteine [cytosol] + Sodium [cytosol] + L-Serine [extracellular space]
   Genes: Slc1a4 or Slc1a5
   MetaNetX MNXR97009

501. L-serine/L-cysteine Na-dependent exchange (Ser-L in)
   L-Cysteine [cytosol] + Sodium [extracellular space] + L-Serine [extracellular space] → L-Cysteine [extracellular space] + Sodium [cytosol] + L-Serine [cytosol]
   Genes: Slc1a4 or Slc1a5
   MetaNetX MNXR104334

502. L-cysteine/L-threonine Na-dependent exchange (Cys-L in)
   L-Cysteine [extracellular space] + Sodium [extracellular space] + L-Threonine [cytosol] → L-Cysteine [cytosol] + Sodium [cytosol] + L-Threonine [extracellular space]
   Genes: Slc1a4 or Slc1a5
   MetaNetX MNXR97015

503. L-cysteine/L-threonine Na-dependent exchange (Thr-L in)
   L-Cysteine [cytosol] + Sodium [extracellular space] + L-Threonine [extracellular space] → L-Cysteine [extracellular space] + Sodium [cytosol] + L-Threonine [cytosol]
   Genes: Slc1a4 or Slc1a5
   MetaNetX MNXR104838

504. L-cysteine reversible transport via sodium symport
   L-Cysteine [extracellular space] + Sodium [extracellular space] → L-Cysteine [cytosol] + Sodium [cytosol]
   Genes: Slc38a1 or Slc38a2 or Slc38a4 or Slc6a14 or Slc6a15 or Slc6a17 or Slc6a18 or Slc6a19
   MetaNetX MNXR97028

505. Amino Acid-Polyamine-Organocation (APC) TCDB:2.A.3.8.1
   L-Cysteine [cytosol] + L-Serine [extracellular space] ⇌ L-Cysteine [extracellular space] + L-Serine [cytosol]
   MetaNetX MNXR105543

506. Amino Acid-Polyamine-Organocation (APC) TCDB:2.A.3.8.1
   L-Cysteine [cytosol] + L-Methionine [extracellular space] ⇌ L-Cysteine [extracellular space] + L-Methionine [cytosol]
   MetaNetX MNXR105554

507. Amino Acid-Polyamine-Organocation (APC) TCDB:2.A.3.8.1
   L-Cysteine [cytosol] + L-Tryptophan [extracellular space] ⇌ L-Cysteine [extracellular space] + L-Tryptophan [cytosol]
   MetaNetX MNXR105563

508. Amino Acid-Polyamine-Organocation (APC) TCDB:2.A.3.8.1
   L-Cysteine [cytosol] + L-Tyrosine [extracellular space] ⇌ L-Cysteine [extracellular space] + L-Tyrosine [cytosol]
   MetaNetX MNXR105573

509. Amino Acid-Polyamine-Organocation (APC) TCDB:2.A.3.8.1
   L-Cysteine [extracellular space] + L-Leucine [cytosol] ⇌ L-Cysteine [cytosol] + L-Leucine [extracellular space]
   Genes: Slc7a5 and Slc3a2
   MetaNetX MNXR105581

510. Y+LAT2 Utilized transport
   L-Cysteine [cytosol] + L-Methionine [extracellular space] + Sodium [extracellular space] → L-Cysteine [extracellular space] + L-Methionine [cytosol] + Sodium [cytosol]
   Genes: Slc7a6 and Slc3a2
   MetaNetX MNXR105666

511. Amino Acid-Polyamine-Organocation (APC) TCDB:2.A.3.8.1
   L-Cysteine [extracellular space] + L-Proline [cytosol] ⇌ L-Cysteine [cytosol] + L-Proline [extracellular space]
   Genes: Slc7a5 and Slc3a2
   MetaNetX MNXR105582

512. Amino Acid-Polyamine-Organocation (APC) TCDB:2.A.3.8.1
   L-Cysteine [extracellular space] + L-Valine [cytosol] ⇌ L-Cysteine [cytosol] + L-Valine [extracellular space]
   Genes: Slc7a5 and Slc3a2
   MetaNetX MNXR105584

513. Amino Acid-Polyamine-Organocation (APC) TCDB:2.A.3.8.1
   L-Cysteine [extracellular space] + L-Threonine [cytosol] ⇌ L-Cysteine [cytosol] + L-Threonine [extracellular space]
   Genes: Slc7a5 and Slc3a2
   MetaNetX MNXR105585

514. Amino Acid-Polyamine-Organocation (APC) TCDB:2.A.3.8.1
   L-Cysteine [extracellular space] + L-Homoserine [cytosol] ⇌ L-Cysteine [cytosol] + L-Homoserine [extracellular space]
   Genes: Slc7a5 and Slc3a2
   MetaNetX MNXR105586

515. Amino Acid-Polyamine-Organocation (APC) TCDB:2.A.3.8.1
   L-Cysteine [extracellular space] + L-Isoleucine [cytosol] ⇌ L-Cysteine [cytosol] + L-Isoleucine [extracellular space]
   Genes: Slc7a5 and Slc3a2
   MetaNetX MNXR105587

516. Y+LAT2 Utilized transport
   L-Cysteine [cytosol] + Sodium [extracellular space] + L-Tryptophan [extracellular space] → L-Cysteine [extracellular space] + Sodium [cytosol] + L-Tryptophan [cytosol]
   Genes: Slc7a6 and Slc3a2
   MetaNetX MNXR105681

517. Y+LAT2 Utilized transport
   L-Cysteine [extracellular space] + Glycine [cytosol] + Sodium [extracellular space] → L-Cysteine [cytosol] + Glycine [extracellular space] + Sodium [cytosol]
   Genes: Slc7a6 and Slc3a2
   MetaNetX MNXR105719

518. Y+LAT2 Utilized transport
   L-Cysteine [cytosol] + Sodium [extracellular space] + L-Tyrosine [extracellular space] → L-Cysteine [extracellular space] + Sodium [cytosol] + L-Tyrosine [cytosol]
   Genes: Slc7a6 and Slc3a2
   MetaNetX MNXR105711

519. Y+LAT2 Utilized transport
   L-Cysteine [extracellular space] + L-Methionine [cytosol] + Sodium [extracellular space] → L-Cysteine [cytosol] + L-Methionine [extracellular space] + Sodium [cytosol]
   Genes: Slc7a6 and Slc3a2
   MetaNetX MNXR105720

520. Y+LAT2 Utilized transport
   L-Cysteine [cytosol] + Sodium [extracellular space] + L-Phenylalanine [extracellular space] → L-Cysteine [extracellular space] + Sodium [cytosol] + L-Phenylalanine [cytosol]
   Genes: Slc7a6 and Slc3a2
   MetaNetX MNXR105696

521. Y+LAT2 Utilized transport
   L-Cysteine [extracellular space] + Sodium [extracellular space] + L-Tryptophan [cytosol] → L-Cysteine [cytosol] + Sodium [cytosol] + L-Tryptophan [extracellular space]
   Genes: Slc7a6 and Slc3a2
   MetaNetX MNXR105721

522. Y+LAT2 Utilized transport
   L-Cysteine [cytosol] + L-Leucine [extracellular space] + Sodium [extracellular space] → L-Cysteine [extracellular space] + L-Leucine [cytosol] + Sodium [cytosol]
   Genes: Slc7a6 and Slc3a2
   MetaNetX MNXR105737

523. Y+LAT2 Utilized transport
   L-Cysteine [extracellular space] + Sodium [extracellular space] + L-Phenylalanine [cytosol] → L-Cysteine [cytosol] + Sodium [cytosol] + L-Phenylalanine [extracellular space]
   Genes: Slc7a6 and Slc3a2
   MetaNetX MNXR105722

524. Y+LAT2 Utilized transport
   L-Cysteine [cytosol] + Sodium [extracellular space] + L-Valine [extracellular space] → L-Cysteine [extracellular space] + Sodium [cytosol] + L-Valine [cytosol]
   Genes: Slc7a6 and Slc3a2
   MetaNetX MNXR105777

525. Y+LAT2 Utilized transport
   L-Cysteine [extracellular space] + Sodium [extracellular space] + L-Tyrosine [cytosol] → L-Cysteine [cytosol] + Sodium [cytosol] + L-Tyrosine [extracellular space]
   Genes: Slc7a6 and Slc3a2
   MetaNetX MNXR105723

526. Y+LAT2 Utilized transport
   L-Cysteine [cytosol] + Sodium [extracellular space] + L-Proline [extracellular space] → L-Cysteine [extracellular space] + Sodium [cytosol] + L-Proline [cytosol]
   Genes: Slc7a6 and Slc3a2
   MetaNetX MNXR105752

527. Y+LAT2 Utilized transport
   L-Cysteine [extracellular space] + L-Leucine [cytosol] + Sodium [extracellular space] → L-Cysteine [cytosol] + L-Leucine [extracellular space] + Sodium [cytosol]
   Genes: Slc7a6 and Slc3a2
   MetaNetX MNXR105724

528. Y+LAT2 Utilized transport
   L-Cysteine [cytosol] + L-Isoleucine [extracellular space] + Sodium [extracellular space] → L-Cysteine [extracellular space] + L-Isoleucine [cytosol] + Sodium [cytosol]
   Genes: Slc7a6 and Slc3a2
   MetaNetX MNXR105817

529. Y+LAT2 Utilized transport
   L-Cysteine [extracellular space] + Sodium [extracellular space] + L-Proline [cytosol] → L-Cysteine [cytosol] + Sodium [cytosol] + L-Proline [extracellular space]
   Genes: Slc7a6 and Slc3a2
   MetaNetX MNXR105725

530. Y+LAT2 Utilized transport
   L-Cysteine [cytosol] + L-Homoserine [extracellular space] + Sodium [extracellular space] → L-Cysteine [extracellular space] + L-Homoserine [cytosol] + Sodium [cytosol]
   Genes: Slc7a6 and Slc3a2
   MetaNetX MNXR105802

531. Y+LAT2 Utilized transport
   L-Cysteine [extracellular space] + Sodium [extracellular space] + L-Valine [cytosol] → L-Cysteine [cytosol] + Sodium [cytosol] + L-Valine [extracellular space]
   Genes: Slc7a6 and Slc3a2
   MetaNetX MNXR105726

532. Amino Acid-Polyamine-Organocation (APC) TCDB:2.A.3.8.15
   L-Cysteine [cytosol] + L-Lysine [extracellular space] → L-Cysteine [extracellular space] + L-Lysine [cytosol]
   Genes: Slc7a6 and Slc3a2
   MetaNetX MNXR105911

533. Y+LAT2 Utilized transport
   L-Cysteine [extracellular space] + L-Homoserine [cytosol] + Sodium [extracellular space] → L-Cysteine [cytosol] + L-Homoserine [extracellular space] + Sodium [cytosol]
   Genes: Slc7a6 and Slc3a2
   MetaNetX MNXR105727

534. Amino Acid-Polyamine-Organocation (APC) TCDB:2.A.3.8.15
   L-Cysteine [cytosol] + Ornithine [extracellular space] → L-Cysteine [extracellular space] + Ornithine [cytosol]
   Genes: Slc7a6 and Slc3a2
   MetaNetX MNXR105942

535. Y+LAT2 Utilized transport
   L-Cysteine [extracellular space] + L-Isoleucine [cytosol] + Sodium [extracellular space] → L-Cysteine [cytosol] + L-Isoleucine [extracellular space] + Sodium [cytosol]
   Genes: Slc7a6 and Slc3a2
   MetaNetX MNXR105728

536. Y+LAT2 Utilized transport
   L-Cysteine [cytosol] + Glycine [extracellular space] + Sodium [extracellular space] → L-Cysteine [extracellular space] + Glycine [cytosol] + Sodium [cytosol]
   Genes: Slc7a6 and Slc3a2
   MetaNetX MNXR105621

537. Y+LAT2 Utilized transport
   L-Cysteine [extracellular space] + L-Histidine [cytosol] + Sodium [extracellular space] → L-Cysteine [cytosol] + L-Histidine [extracellular space] + Sodium [cytosol]
   Genes: Slc7a6 and Slc3a2
   MetaNetX MNXR105866

538. Amino Acid-Polyamine-Organocation (APC) TCDB:2.A.3.8.15
   L-Cysteine [cytosol] + L-Histidine [extracellular space] → L-Cysteine [extracellular space] + L-Histidine [cytosol]
   Genes: Slc7a6 and Slc3a2
   MetaNetX MNXR105957

539. Y+LAT2 Utilized transport
   L-Citrulline [cytosol] + L-Cysteine [extracellular space] + Sodium [extracellular space] → L-Citrulline [extracellular space] + L-Cysteine [cytosol] + Sodium [cytosol]
   Genes: Slc7a6 and Slc3a2
   MetaNetX MNXR105867

540. Amino Acid-Polyamine-Organocation (APC) TCDB:2.A.3.3.2
   L-Citrulline [cytosol] ⇌ L-Citrulline [extracellular space]
   MetaNetX MNXR96735

541. Amino Acid-Polyamine-Organocation (APC) TCDB:2.A.3.8.15
   L-Citrulline [cytosol] + Ornithine [extracellular space] ⇌ L-Citrulline [extracellular space] + Ornithine [cytosol]
   MetaNetX MNXR105405

542. Y+LAT2 Utilized transport
   L-Citrulline [cytosol] + L-Lysine [extracellular space] ⇌ L-Citrulline [extracellular space] + L-Lysine [cytosol]
   Genes: Slc7a6 and Slc3a2
   MetaNetX MNXR105609

543. Y+LAT2 Utilized transport
   L-Citrulline [cytosol] + L-Histidine [extracellular space] ⇌ L-Citrulline [extracellular space] + L-Histidine [cytosol]
   Genes: Slc7a6 and Slc3a2
   MetaNetX MNXR105613

544. Amino Acid-Polyamine-Organocation (APC) TCDB:2.A.3.8.15
   L-Asparagine [cytosol] + L-Citrulline [extracellular space] → L-Asparagine [extracellular space] + L-Citrulline [cytosol]
   Genes: Slc7a6 and Slc3a2
   MetaNetX MNXR105976

545. Y+LAT2 Utilized transport
   L-Asparagine [extracellular space] + L-Homoserine [cytosol] + Sodium [extracellular space] → L-Asparagine [cytosol] + L-Homoserine [extracellular space] + Sodium [cytosol]
   Genes: Slc7a6 and Slc3a2
   MetaNetX MNXR105767

546. Amino Acid-Polyamine-Organocation (APC) TCDB:2.A.3.8.15
   L-Asparagine [cytosol] + L-Lysine [extracellular space] → L-Asparagine [extracellular space] + L-Lysine [cytosol]
   Genes: Slc7a6 and Slc3a2
   MetaNetX MNXR105914

547. Y+LAT2 Utilized transport
   L-Asparagine [extracellular space] + L-Isoleucine [cytosol] + Sodium [extracellular space] → L-Asparagine [cytosol] + L-Isoleucine [extracellular space] + Sodium [cytosol]
   Genes: Slc7a6 and Slc3a2
   MetaNetX MNXR105768

548. Amino Acid-Polyamine-Organocation (APC) TCDB:2.A.3.8.15
   L-Asparagine [cytosol] + Ornithine [extracellular space] → L-Asparagine [extracellular space] + Ornithine [cytosol]
   Genes: Slc7a6 and Slc3a2
   MetaNetX MNXR105944

549. Y+LAT2 Utilized transport
   L-Asparagine [extracellular space] + L-Lysine [cytosol] + Sodium [extracellular space] → L-Asparagine [cytosol] + L-Lysine [extracellular space] + Sodium [cytosol]
   Genes: Slc7a6 and Slc3a2
   MetaNetX MNXR105878

550. Amino Acid-Polyamine-Organocation (APC) TCDB:2.A.3.8.15
   L-Asparagine [cytosol] + L-Histidine [extracellular space] → L-Asparagine [extracellular space] + L-Histidine [cytosol]
   Genes: Slc7a6 and Slc3a2
   MetaNetX MNXR105960

551. Y+LAT2 Utilized transport
   L-Asparagine [extracellular space] + Sodium [extracellular space] + Ornithine [cytosol] → L-Asparagine [cytosol] + Sodium [cytosol] + Ornithine [extracellular space]
   Genes: Slc7a6 and Slc3a2
   MetaNetX MNXR105880

552. Y+LAT2 Utilized transport
   L-Asparagine [cytosol] + Glycine [extracellular space] + Sodium [extracellular space] → L-Asparagine [extracellular space] + Glycine [cytosol] + Sodium [cytosol]
   Genes: Slc7a6 and Slc3a2
   MetaNetX MNXR105624

Subsystem: TRANSPORT, EXTRACELLULAR